# Mitochondrial pyruvate carrier complex
Type: complex
Organism: Homo sapiens
Identifier: SIGNOR-C614
Members: MPC1, MPC2

Curated causal relations that act on it:
MPC1 (Mitochondrial pyruvate carrier 1) is a component of Mitochondrial pyruvate carrier complex (complex).
  Evidence (PMID 40691140; Homo sapiens): The Mitochondrial Pyruvate Carrier (MPC) bridges cytosolic and mitochondrial metabolism by transporting pyruvate into mitochondria for ATP production and biosynthesis of various essential molecules. MPC functions as a heterodimer composed of MPC1 and MPC2 in most mammalian cells.

MPC2 (Mitochondrial pyruvate carrier 2) is a component of Mitochondrial pyruvate carrier complex (complex).
  Evidence (PMID 40691140; Homo sapiens): The Mitochondrial Pyruvate Carrier (MPC) bridges cytosolic and mitochondrial metabolism by transporting pyruvate into mitochondria for ATP production and biosynthesis of various essential molecules. MPC functions as a heterodimer composed of MPC1 and MPC2 in most mammalian cells.